A compound

## Properties
Formula: C13H23NO15P2R2(C5H8O6PR)n

## Reactions
L-Seryl-tRNA(Sec) + ATP <=> this compound + ADP (R08223, EC 2.7.1.164)
this compound + Selenophosphoric acid + H2O <=> L-Selenocysteinyl-tRNA(Sec) + 2 Orthophosphate (R08224, EC 2.9.1.2)

## Pathways
Selenocompound metabolism (map00450)
Aminoacyl-tRNA biosynthesis (map00970)

Name of this compound: O-Phosphoseryl-tRNA(Sec)
KEGG compound C16638

## Comment
Generic compound in reaction hierarchy

## Cross-references
PubChem: 51090964
ChEBI: 80628
